Subunit: PPP1R13L
Organism: Homo sapiens

Complexes listed under this subunit:
1. PPP1R13L x4 [PDB; PDB:9gfo]
2. PPP1R13L, HIF1AN [PDB; PDB:6hl6]
3. PPP1R13L-CEP55 complex: CEP55, PPP1R13L [CORUM; PMID 29743530]